# Emavusertib hydrochloride (USAN)
KEGG drug D12412

Properties
Formula: C24H25N7O5. HCl
Exact mass: 527.1684
Mol weight: 527.96

Efficacy
Antineoplastic, Serine/threonine kinase inhibitor

Targets
IRAK4

Pathways of the targets
MAPK signaling pathway (hsa04010)
NF-kappa B signaling pathway (hsa04064)
Toll-like receptor signaling pathway (hsa04620)
NOD-like receptor signaling pathway (hsa04621)

Classification
Target-based classification of drugs > Protein kinases > Serine/threonine kinases > TKL group > IRAK4

Comment
Treatment of hematologic malignancies
Chemical structure group: DG03236

Cross-references
CAS: 2376399-42-5
PubChem: 497620825
